Left side:
- 3beta-hydroxyandrost-5-en-17-one [dehydroepiandrosterone]: CHEBI:28689; formula C19H28O2, charge 0; SMILES C[C@]12CC[C@H](O)CC1=CC[C@@H]1[C@@H]2CC[C@]2(C)C(=O)CC[C@@H]12
- UDP-alpha-D-glucose [UDP-α-D-glucose(2−)]: CHEBI:58885; formula C15H22N2O17P2, charge -2; SMILES O=c1ccn([C@@H]2O[C@H](COP(=O)([O-])OP(=O)([O-])O[C@H]3O[C@H](CO)[C@@H](O)[C@H](O)[C@H]3O)[C@@H](O)[C@H]2O)c(=O)[nH]1
Right side:
- dehydroepiandrosterone 3-beta-D-glucoside [dehydroepiandrosterone 3-β-D-glucoside]: CHEBI:145051; formula C25H38O7, charge 0; SMILES C[C@]12CC[C@H](O[C@@H]3O[C@H](CO)[C@@H](O)[C@H](O)[C@H]3O)CC1=CC[C@@H]1[C@@H]2CC[C@]2(C)C(=O)CC[C@@H]12
- UDP [UDP(3−)]: CHEBI:58223; formula C9H11N2O12P2, charge -3; SMILES O=c1ccn([C@@H]2O[C@H](COP(=O)([O-])OP(=O)([O-])[O-])[C@@H](O)[C@H]2O)c(=O)[nH]1
- H(+) [hydron]: CHEBI:15378; formula H, charge 1; SMILES [H+]
Reaction SMILES (left to right): [H][C@@]12CC=C3C[C@@H](O)CC[C@]3(C)[C@@]1([H])CC[C@]1(C)C(=O)CC[C@@]21[H].O=C1C=CN([C@@H]2O[C@H](COP(=O)([O-])OP(=O)([O-])O[C@H]3O[C@H](CO)[C@@H](O)[C@H](O)[C@H]3O)[C@@H](O)[C@H]2O)C(=O)N1>>[H][C@@]12C/C=C3/C[C@@H](O[C@@H]4O[C@H](CO)[C@@H](O)[C@H](O)[C@H]4O)CC[C@]3(C)[C@@]1([H])CC[C@]1(C)C(=O)CC[C@@]21[H].O=C1C=CN([C@@H]2O[C@H](COP(=O)([O-])OP(=O)([O-])[O-])[C@@H](O)[C@H]2O)C(=O)N1.[H+]
Status: approved, chemically balanced.

Literature: PMID:17324374, PMID:17293176

These participants make up RHEA:61812: 3beta-hydroxyandrost-5-en-17-one + UDP-alpha-D-glucose = dehydroepiandrosterone 3-beta-D-glucoside + UDP + H(+)
Gene Ontology function: GO:0016906 sterol 3-beta-glucosyltransferase activity
Specific form of: a sterol + UDP-alpha-D-glucose = a sterol 3-beta-D-glucoside + UDP + H(+) (RHEA:22724)
